Reaction: ATP + L-Alanine + tRNA(Ala) <-> Diphosphate + AMP + L-Alanyl-tRNA(Ala) (SABIO-RK)